One subsystem of Recon3D, a genome-scale metabolic model of Homo sapiens: 18 reactions and 3 genes.

- 0.1 Dolichol phosphate, human uterine homolog + H2O → 0.1 Dolichol, human uterine homolog + Phosphate in the endoplasmic reticulum. Dolichol-phosphate phosphohydrolase, human (uterus), encoded by ALG10.
- 0.1 Dolichol, human uterine homolog [endoplasmic reticulum] ⇌ 0.1 Dolichol, human uterine homolog [cytosol]. Dolichol diffusion, human (uterus), no gene assigned.
- CTP + 0.1 Dolichol, human uterine homolog → CDP + 0.1 Dolichol phosphate, human uterine homolog + H+ in the cytosol. Dolichol kinase, human (uterus), no gene assigned.
- 0.1 Dolichol phosphate, human uterine homolog + GDP-D-mannose → 0.1 Dolichyl phosphate D-mannose, human uterine homolog + GDP in the cytosol. Dolichyl-phosphate D-mannosyltransferase (uterus), encoded by ALG12.
- 0.1 Dolichyl phosphate D-mannose, human uterine homolog [cytosol] → 0.1 Dolichyl phosphate D-mannose, human uterine homolog [endoplasmic reticulum]. Dolichol-phosphate mannose flippase (uterus), no gene assigned.
- 0.1 Dolichol phosphate, human uterine homolog [endoplasmic reticulum] → 0.1 Dolichol phosphate, human uterine homolog [cytosol]. Dolichol phosphate flippase (uterus), no gene assigned.
- Farnesyl diphosphate + Isopentenyl diphosphate → Diphosphate + Trans,trans,cis-Geranylgeranyl diphosphate in the cytosol. Trans,trans,cis-geranylgeranyl diphosphate synthase (EC 2.5.1.-), no gene assigned.
- 17.6 Isopentenyl diphosphate + Trans,trans,cis-Geranylgeranyl diphosphate → 0.1 Dehydrodolichol diphosphate, human liver homolog + 17.6 Diphosphate in the cytosol. Geranylgeranyltransferase (liver), no gene assigned.
- 0.1 Dehydrodolichol diphosphate, human liver homolog + H2O → 0.1 Dehydrodolichol phosphate, human liver homolog + H+ + Phosphate in the cytosol. Dehydrodolichol diphosphate phosphatase (liver), no gene assigned.
- 0.1 Dehydrodolichol phosphate, human liver homolog + H2O → 0.1 Dehydrodolichol, human liver homolog + Phosphate in the cytosol. Dehydrodolichol phosphate phosphatase (liver), no gene assigned.
- 0.1 Dehydrodolichol, human liver homolog + H+ + NADPH → 0.1 Dolichol, human liver homolog + NADP+ in the cytosol. Dehydrodolichol reductase (liver), no gene assigned.
- 0.1 Dolichol, human liver homolog [endoplasmic reticulum] ⇌ 0.1 Dolichol, human liver homolog [cytosol]. Dolichol diffusion, human (liver), no gene assigned.
- CTP + 0.1 Dolichol, human liver homolog → CDP + 0.1 Dolichol phosphate, human liver homolog + H+ in the cytosol. Dolichol kinase, human (liver), no gene assigned.
- 0.1 Dolichol phosphate, human liver homolog + UDPglucose → 0.1 Dolichyl beta-D-glucosyl phosphate, human liver homolog + UDP in the cytosol. UDPglucose:dolichyl-phosphate beta-D-glucosyltransferase (liver), encoded by ALG5.
- 0.1 Dolichyl beta-D-glucosyl phosphate, human liver homolog [cytosol] → 0.1 Dolichyl beta-D-glucosyl phosphate, human liver homolog [endoplasmic reticulum]. Dolichyl beta-D-glucosyl phosphate flippase (liver), no gene assigned.
- 0.1 Dolichyl beta-D-glucosyl phosphate, human liver homolog + H2O → 0.1 Dolichol phosphate, human liver homolog + D-Glucose + H+ in the endoplasmic reticulum. Dolichyl-beta-D-glucosyl-phosphate dolichylphosphohydrolase (liver), no gene assigned.
- 0.1 Dolichol phosphate, human liver homolog [endoplasmic reticulum] → 0.1 Dolichol phosphate, human liver homolog [cytosol]. Dolichol phosphate flippase (liver), no gene assigned.
- 0.1 Dolichol phosphate, human liver homolog + H2O → 0.1 Dolichol, human liver homolog + Phosphate in the endoplasmic reticulum. Dolichol-phosphate phosphohydrolase, human (liver), encoded by ALG10.

Genes: ALG10, ALG12, ALG5

Subsystem: N-glycan synthesis